Biotransformation rule bt0280: N-carboxylate Amide -> Amide + CO2 (EAWAG-BBD)

Aerobic Likelihood: Neutral
EAWAG-BBD Reaction(s):
- 2,3,6-Trihydroxypyridine (Oc1ccc(O)c(O)n1) + O2 + H+ => Maleamate (NC(=O)\C=C/C([O-])=O) + 2H+ + CO2; catalysed by no enzyme named; via [(2Z,4E)-4-(carboxylatoimino)-4-hydroxybut-2-enoate]; rule bt0254: vic-Dihydroxypyridine to intradiol ring cleavage; reference: Gherna RL, Richardson SH, Rittenberg SC. J Biol Chem (1965) 240(9): 3669-74.
Comments:
The enamine form of the amide N-carboxylate first tautomerizes.